microRNA: hsa-let-7f-5p
Species: Mus musculus
Database: miRTarBase
Content: experimentally tested microRNA to target interactions; genes are those of the organism named

Weak evidence from HITS-CLIP聽, PMID 24038734 (2):
- Thbs1 (thrombospondin 1)
- Ankrd69 (ankyrin repeat domain 69)
